Possible Homo sapiens genes, matched automatically to the figure's text: TRIB2, MTOR, RUNX3, CD4, EGR1

Caption: The role of TRIB2 in the physiological proliferation of granulosa cells, myoblasts, naive T cells, and thymocytes, and pathological proliferation of VSMCs. (A) HCG promotes granulosa cell proliferation by reducing the phosphorylation of ERK1/2 and p38MAPK by inhibiting TRIB2. (B) MiR-100-5p enhances myoblast proliferation by targeting TRIB2 and inhibits differentiation by the TRIB2/mTOR/p70S6K1 signaling pathway. (C) ThPOK and RUNX3 respectively upregulate and downregulate TRIB2 expression, with TRIB2 inhibiting AKT activity in CD4+T cells, while its absence promotes cell proliferation in CD8+T cells. (D) Knockout of TRIB2 increases the proliferation of developing thymocytes, and after the 5-FU intervention, the cells gradually regain and enhance their proliferative capacity over time. (E) PDGF-BB induces TRIB2 expression through the ROS/ERK/EGR1 signaling pathway, subsequently promoting VSMC proliferation. Created with BioGDP.com. TRIB2, tribbles homolog 2; HCG, human chorionic gonadotropin; p38 MAPK, p38 mitogen-activated protein kinase; ERK, extracellular regulated protein kinase; mTOR, mammalian target of rapamycin; p70S6K1, p70 ribosomal protein S6 kinase 1; ThPOK, Th inducing POZ-Kruppel factor; RUNX3, runx-related transcription factor 3; AKT, protein kinase B; PDGF-BB, platelet-derived growth factor-BB; ROS, reactive oxygen species; EGR1, early growth responsive gene 1; VSMC, vascular smooth muscle cell
Paper: The role of tribbles homolog 2 in cell proliferation. Wenkang Zhang, et al. Cell Commun Signal. 2025;23(NA). PMC11702054, F2
Pathway figure: TRIB2 in the physiological proliferation of granulosa cells, myoblasts, naive T cells, and thymocytes, and pathological proliferation of VSMCs
